Organism: Megalodesulfovibrio gigas (strain ATCC 19364 / DSM 1382 / NCIMB 9332 / VKM B-1759) (Desulfovibrio gigas)

Member: Rubredoxin-oxygen oxidoreductase, gene roo, UniProt Q9F0J6, EC 1.-.-.-
  Cofactors: FMN, Fe cation
  Function: Catalyzes the four-electron reduction of one oxygen molecule to two water molecules.

Pathway: electron transfer (energy metabolism) in Megalodesulfovibrio gigas (strain ATCC 19364 / DSM 1382 / NCIMB 9332 / VKM B-1759) (Desulfovibrio gigas).
